MNXR135795: Enterochelin Esterase (Fe containing)

Reaction: Fe(3+) + 3 2,3-dihydroxybenzoylserine = Fe(III)-enterobactin + 3 H2O
Not balanced or not checked.

The same reaction in each source database:
- ModelSEED rxn08422 (Enterochelin Esterase (Fe containing); ENTERES2): 3 H2O + Fe-enterochlin = 3 H+ + Fe+3 + 3 2,3-dihydroxybenzoylserine
